MNXR136480: rbs_311

Reaction: PMF [side 1] + Na(+) [side 1] + L-glutamate [side 1] = PMF [side 2] + Na(+) [side 2] + L-glutamate [side 2]
Mass and charge balanced. Transport between compartments.
Compounds:
- PMF (MNXM01; mnx:PMF), H, charge 1, SMILES [H+]
- Na(+) (MNXM27; chebi:29101), Na, charge 1, SMILES [Na+]
- L-glutamate (MNXM741173; chebi:29985), C5H8NO4, charge -1, SMILES [NH3+][C@@H](CCC(=O)[O-])C(=O)[O-]

The same reaction in each source database:
- ModelSEED rxn11102 (rbs_311): L-Glutamate [outside] + H+ [outside] + Na+ [outside] = L-Glutamate [inside] + H+ [inside] + Na+ [inside]
